Probable Xaa-Pro aminopeptidase PEPP (gene PEPP, UniProt C5PHM7, HMDBP14088); also called Aminoacylproline aminopeptidase, Prolidase

Organism: Coccidioides posadasii C735 delta SOWgp
EC: 3.4.11.9
Specific function: Catalyzes the removal of a penultimate prolyl residue from the N-termini of peptides.
Domains: AMP_N (PF05195), Peptidase_M24 (PF00557)

Associated metabolites
Prolyl; Tripeptide

Gene Ontology
Molecular function: manganese ion binding; metalloaminopeptidase activity

References
PMID 19717792